EC 4.2.1.17, enoyl-CoA hydratase (SABIO-RK enzyme)
Other names: (3S)-3-hydroxyacyl-CoA hydro-lyase; enoyl hydrase; unsaturated acyl-CoA hydratase; beta-hydroxyacyl-CoA dehydrase; beta-hydroxyacid dehydrase; hydratase, enoyl coenzyme A; acyl coenzyme A hydrase; crotonase; crotonyl hydrase; 2-octenoyl coenzyme A hydrase; enoyl coenzyme A hydratase; 2-enoyl-CoA hydratase; short-chain enoyl-CoA hydratase; ECH; trans-2-enoyl-CoA hydratase; short-chain enoyl-CoA hydratase; enoyl coenzyme A hydrase (D); enoyl coenzyme A hydrase (L); short chain enoyl coenzyme A hydratase; D-3-hydroxyacyl-CoA dehydratase; enol-CoA hydratase
Class: Lyases > Carbon-oxygen lyases > Hydro-lyases

Reactions measured:
- (3S)-3-Hydroxyacyl-CoA <-> H2O + trans-2,3-Didehydroacyl-CoA
- (S)-3-Hydroxybutanoyl-CoA <-> H2O + Crotonoyl-CoA
- 3-Hydroxypropanoyl-CoA <-> H2O + Acryloyl-CoA
- (3R)-3-Hydroxyacyl-CoA <-> H2O + cis-2,3-Dehydroacyl-CoA
- 3-Hydroxyisovaleryl-CoA <-> H2O + 3-Methylcrotonyl-CoA
- (S)-3-Hydroxydodecanoyl-CoA <-> H2O + 2-trans-Dodecenoyl-CoA
- (2S,3S)-3-Hydroxy-2-methylbutanoyl-CoA <-> H2O + 2-Methylbut-2-enoyl-CoA
- H2O + 2-Methylprop-2-enoyl-CoA <-> (S)-3-Hydroxyisobutyryl-CoA
- (S)-3-Hydroxyhexadecanoyl-CoA <-> H2O + trans-Hexadec-2-enoyl-CoA
- (S)-3-Hydroxytetradecanoyl-CoA <-> H2O + trans-Tetradec-2-enoyl-CoA
- (S)-3-Hydroxydecanoyl-CoA <-> H2O + trans-Dec-2-enoyl-CoA
- (S)-3-Hydroxyoctanoyl-CoA <-> H2O + trans-Oct-2-enoyl-CoA
- (S)-3-Hydroxyhexanoyl-CoA <-> H2O + trans-Hex-2-enoyl-CoA
- H2O + Crotonoyl-CoA <-> 3-Hydroxybutanoyl-CoA
- H2O + cis-2-Methyl-5-isopropylhexa-2,5-dienoyl-CoA <-> 3-Hydroxy-2,6-dimethyl-5-methylene-heptanoyl-CoA
- H2O + trans-2-Methyl-5-isopropylhexa-2,5-dienoyl-CoA <-> 3-Hydroxy-2,6-dimethyl-5-methylene-heptanoyl-CoA